3-hydroxybutyryl-CoA dehydrogenase (At3g15290, UniProt A0A1I9LST4)

Organism: Arabidopsis thaliana
EC: 1.1.1.157

Reactions catalysed
3-Hydroxybutyryl-CoA + NADP <=> Acetoacetyl-CoA + NADPH + Hydrogen Ion

Function
3-hydroxybutyryl-CoA dehydrogenase is a predicted enzyme in the cytosol that is theorized to catalyze a reaction in butanoate metabolism whereby 3-hydroxybutanoyl-CoA is reversibly converted into acetoacetyl-CoA.